Organism: Homo sapiens

Regulation collected from pathway and interaction resources:
- GNA12 (Guanine nucleotide-binding protein subunit alpha-12) activates [this gene product] [HPRD, KEGG, Wang; PMID 9796816]
- Signalling regulators without a cited paper, each activates [this gene product]: ELK3, EPHA2, EPHB1, URI1 [KEGG]; GNG12 [Wang]
- AR (Androgen receptor) regulates transcription of [this gene product] [HTRIdb; PMID 20610535]
- FOXP3 (Forkhead box protein P3) regulates transcription of [this gene product] [HTRIdb; PMID 20554955]

Intercellular roles and location: intracellular, transmembrane

Target: RASA2
Identifier: Q15283
Protein name: Ras GTPase-activating protein 2